Organism: Yersinia pseudotuberculosis serotype O:1b (strain IP 31758)

Member: Fructose-1,6-bisphosphatase class 1, gene fbp (YpsIP31758_3621), UniProt A7FMU7, EC 3.1.3.11
  beta-D-fructose 1,6-bisphosphate + H2O = beta-D-fructose 6-phosphate + phosphate [RHEA:11064]
  Cofactors: Mg(2+)
  Location: Cytoplasm
  Evidence for the pathway: by sequence model
Member: Phosphoenolpyruvate carboxykinase (ATP), gene pckA (YpsIP31758_3978), UniProt A7FNU8, EC 4.1.1.49
  oxaloacetate + ATP = phosphoenolpyruvate + ADP + CO2 [RHEA:18617]
  Cofactors: Mn(2+)
  Location: Cytoplasm
  Evidence for the pathway: by sequence model
Member: Glucose-6-phosphate isomerase, gene pgi (YpsIP31758_0302), UniProt A7FDG8, EC 5.3.1.9
  alpha-D-glucose 6-phosphate = beta-D-fructose 6-phosphate [RHEA:11816]
  Location: Cytoplasm
  Function: Catalyzes the reversible isomerization of glucose-6-phosphate to fructose-6-phosphate.
  Evidence for the pathway: by sequence model
Member: Triosephosphate isomerase, gene tpiA (YpsIP31758_0096), UniProt A7FCW8, EC 5.3.1.1
  D-glyceraldehyde 3-phosphate = dihydroxyacetone phosphate [RHEA:18585]
  Location: Cytoplasm
  Evidence for the pathway: by sequence model

Pathway: gluconeogenesis (carbohydrate biosynthesis) in Yersinia pseudotuberculosis serotype O:1b (strain IP 31758).
